# TRAF5 protein (gene TRAF5, UniProt A7YWC7, BMDBP02489)

Organism: Bos taurus
Type: enzyme
General function: Involved in protein binding

## Associated metabolites
Zinc